MNT (MAX binding protein)
Signalling relations curated in SPIKE. Organism: Homo sapiens.

Upstream: MIR210 inhibits (-) MNT. Luciferase activity assay [Zhang 2009, PMID 19652553]
Interacts with: SIN3A (IP) [PMID 9184233]; MAX (IP) [PMID 9184233]; MLX (IP) [PMID 10918583]